MNXR181330: alcohol dehydrogenase [NAD(P)+]

Reaction: NADH (MNXM10) + decanal (MNXM7260) = (+)-thujan-3-ol (MNXM733875) + NAD(+) (MNXM8)
Not balanced or not checked.
Compounds:
- NADH (MNXM10; chebi:57945), C21H27N7O14P2, charge -2, SMILES NC(=O)C1=CN([C@@H]2O[C@H](COP(=O)([O-])OP(=O)([O-])OC[C@H]3O[C@@H](N4C=NC5=C4N=CN=C5N)[C@H](O)[C@@H]3O)[C@@H](O)[C@H]2O)C=CC1
- decanal (MNXM7260; chebi:31457), C10H20O, charge 0, SMILES CCCCCCCCCC=O
- (+)-thujan-3-ol (MNXM733875; metacycM:CPD-13995), C10H18O, charge 0, SMILES CC(C)[C@]12C[C@H](O)[C@@H](C)[C@@H]1C2
- NAD(+) (MNXM8; chebi:57540), C21H26N7O14P2, charge -1, SMILES NC(=O)C1=CC=C[N+]([C@@H]2O[C@H](COP(=O)([O-])OP(=O)([O-])OC[C@H]3O[C@@H](N4C=NC5=C4N=CN=C5N)[C@H](O)[C@@H]3O)[C@@H](O)[C@H]2O)=C1
EC numbers: 1.1.1.71 (alcohol dehydrogenase [NAD(P)(+)])

The same reaction in each source database:
- ModelSEED rxn35995 (alcohol dehydrogenase [NAD(P)+]; ALCOHOL-DEHYDROGENASE-NADP+-RXN.c.metaexp.CPD-13995_CPD-8490_NAD_NADH; alcohol dehydrogenase [NAD(P)]; alcohol:NAD(P)+ oxidoreductase; aldehyde reductase (NADPH/NADH); retinal reductase): NAD + 3 H+ + (+)-Thujan-3-ol = NADH + Decanal
